Reaction: (2R)-2-O-(alpha-D-glucopyranosyl)-3-phospho-glycerate + H2O = (2R)-2-O-(alpha-D-glucopyranosyl)-glycerate + phosphate
Mass and charge balanced.
Compounds:
- (2R)-2-O-(alpha-D-glucopyranosyl)-3-phospho-glycerate (MNXM1033; chebi:62600), C9H14O12P, charge -3, SMILES O=C([O-])[C@@H](COP(=O)([O-])[O-])O[C@H]1O[C@H](CO)[C@@H](O)[C@H](O)[C@H]1O
- H2O (WATER; mnx:WATER), H2O, charge 0, SMILES [H]O[H]
- (2R)-2-O-(alpha-D-glucopyranosyl)-glycerate (MNXM2070; chebi:62510), C9H15O9, charge -1, SMILES O=C([O-])[C@@H](CO)O[C@H]1O[C@H](CO)[C@@H](O)[C@H](O)[C@H]1O
- phosphate (MNXM9; chebi:43474), HO4P, charge -2, SMILES [H]OP(=O)([O-])[O-]

The same reaction in each source database:
- KEGG: 2-O-(alpha-D-Glucopyranosyl)-3-phospho-D-glycerate + H2O <=> 2-O-(alpha-D-Glucopyranosyl)-D-glycerate + Orthophosphate
- MetaCyc: 2-O-(alpha-D-glucopyranosyl)-3-phospho-D-glycerate + H2O => 2-O-(alpha-D-glucopyranosyl)-D-glycerate + phosphate
- Rhea: (2R)-2-O-(alpha-D-glucopyranosyl)-3-phospho-glycerate + H2O = (2R)-2-O-(alpha-D-glucopyranosyl)-glycerate + phosphate
- ModelSEED: H2O + 2-O-(alpha-D-Glucopyranosyl)-3-phospho-D-glycerate = Phosphate + 2-O-(alpha-D-Glucopyranosyl)-D-glycerate

Names: alpha-D-glucosyl-3-phospho-D-glycerate phosphohydrolase; GpgP protein; R09664; glucosyl-3-phosphoglycerate phosphatase
EC numbers: 3.1.3.85 (glucosyl-3-phosphoglycerate phosphatase)
Source identifiers: KEGG R09664, MetaCyc RXN-8852, Rhea 31343, ModelSEED rxn16507
MetaNetX MNXR113078
